Defective GCLC causes HAGGSD

Organism: Homo sapiens
Source: Reactome R-HSA-5578999

Parent pathway: Metabolic disorders of biological oxidation enzymes

In mammalian cells, many antioxidant defence systems exist which protect cells from subsequent exposure to oxidant stresses. One antioxidant is glutathione (GSH), a tripeptide present in virtually all cells that regulates the intracellular redox state and protects cells from oxidative injury. It is metabolised via the gamma-glutamyl cycle, which is catalysed by six enzymes. In man, hereditary deficiencies have been found in five of the six enzymes. Gamma-glutamylcysteine ligase (GCL) catalyses the first and rate-limiting step in GSH biosynthesis. GCL is a heterodimer of a catalytic heavy chain (GCLC) and a regulatory light chain (GCLM). Defects in the catalytic GCLC can cause hemolytic anemia due to gamma-glutamylcysteine synthetase deficiency (HAGGSD; MIM:230450), a disease characterised by hemolytic anemia, glutathione deficiency, myopathy, late-onset spinocerebellar degeneration, and peripheral neuropathy (Ristoff & Larsson 2007, Aoyama & Nakaki 2013).
References, PMID: 17397529, 24145751

Steps:

Reaction 1: Defective GCLC does not ligate L-Glu to L-Cys
Gamma-glutamylcysteine ligase (GCL) catalyses the first and rate-limiting step in GSH biosynthesis. GCL is a heterodimer of a catalytic heavy chain (GCLC) and a regulatory light chain (GCLM). Defects in the catalytic GCLC can cause hemolytic anemia due to gamma-glutamylcysteine synthetase deficiency (HAGGSD; MIM:230450), a disease characterised by hemolytic anemia, glutathione deficiency, myopathy, late-onset spinocerebellar degeneration, and peripheral neuropathy. Mutations causing HAGGSD are H370L, P185L and R127C (Beutler et al. 1999, Ristoff et al. 2000, Hamilton et al. 2003).
Failed reaction: it does not take place, and no products form. Normal inputs: L-Glu + L-Cys + ATP
Compartment: cytosol
Defective catalyst: GCLC mutants:GCLM, lacking its normal glutamate-cysteine ligase activity (EC 6.3.2.2)
Where:
  L-Glu = L-glutamate(1-)
  L-Cys = L-cysteine zwitterion
  GCLC mutants:GCLM = complex of GCLM, GCLC mutants
  GCLC mutants = any of GCLC H370L, GCLC P185L, GCLC R127C
References, PMID: 10515893, 12663448, 10733484

Participating genes (2): GCLC, GCLM